Relations of Homo sapiens SLC25A51P1 in Comparative Toxicogenomics Database, through Pathway Commons

SLC25A51P1 is affected by aflatoxin B1 [PMID 27153756]; valproic acid [PMID 29154799].